Text mining of the figure suggests these Homo sapiens genes: SMAD4, ICAM1, SMAD7, STAT1, STAT3, CCN2

Caption: Effect of purple corn anthocyanins (PCA) on CCN2 expression. Anthocyanin-rich purple corn butanol fraction (PCB) concentration dependently mitigated HG-inflamed induction of CCN2. PCB also greatly inhibited HG-induced IL-8 secretion and the activation of Tyk2 and STAT1 and STAT3 in mesangial cells. Therefore, HG-provoked glomerular injury of fibrosis caused by mesangial inflammation of IL-8 was activated by Tyk2-STAT signaling pathway []. In addition, HG-stimulated CCN2 induction in human mesangial renal cells (HRMC) correlated with TGF-β-SMAD-responsive pathways which were blunted by PCA, evidenced by dampening HG-promoted SMAD2 phosphorylation and SMAD4 expression and reversing HG-inhibited SMAD7 expression in HRMCs. Moreover, PCA attenuated TGF-β-triggered inflammatory ICAM-1 expression and MCP-1 production in the mesangium, leading to the reduction of CCN2 expression [].
Paper: Potential Renoprotective Agents through Inhibiting CTGF/CCN2 in Diabetic Nephropathy. Songyan Wang, et al. J Diabetes Res. 2015;2015:962383. PMC4572424, F2
Pathway figure: Effect of purple corn anthocyanins (PCA) on CCN2 expression
